Organism: Homo sapiens

Regulation collected from pathway and interaction resources:
- CDK11B (Cyclin-dependent kinase 11B) inhibits (majority of sources) or activates [this gene product] [HPRD, PhosphoSite, REACH, SIGNOR, SPIKE, iPTMnet, phosphoELM; PMID 12446680, 19245811, 19854136]
- CDK19 (Cyclin-dependent kinase 19) activates [this gene product] [HPRD, HPRD-phos, PhosphoPoint, PhosphoSite, RLIMS-P, Sparser, Wang, iPTMnet, phosphoELM; PMID 12446680, 19245811, 19854136]
- CDK11A (Cyclin-dependent kinase 11A) inhibits [this gene product] [Lit-BM-17, PhosphoSite, SPIKE; PMID 12446680, 19245811]
- MTOR (Serine/threonine-protein kinase mTOR) activates [this gene product] [HINT, HPRD, Lit-BM-17, Wang; PMID 16541103, 32131492]
- CCND3+CDK11B complex activates [this gene product] [SIGNOR; PMID 19245811]
- CUL1+RBX1+SKP1 complex inhibits [this gene product] [SIGNOR; PMID 18354498]
- FBXO33 (F-box only protein 33) inhibits [this gene product] [SIGNOR; PMID 18354498]
- Signalling regulators without a cited paper, each activates [this gene product]: EIF5, MLST8, RPTOR [Wang]
- Signalling regulators without a cited paper, each acts on [this gene product]: TRIM24 [PhosphoPoint]
- AR (Androgen receptor) regulates transcription of [this gene product] [HTRIdb; PMID 20610535]
- Phosphorylation at Ser46 by CDK11B [HPRD, KEA, PhosphoSite, REACH, SIGNOR, phosphoELM; PMID 12446680, 19854136, 19245811]; CDK19 [HPRD, KEA, PhosphoSite, RLIMS-P, Sparser, phosphoELM; PMID 12446680, 19854136]; CCND3 [SIGNOR; PMID 19245811]; CDK11A [KEA; PMID 12446680]
- Phosphorylation at Thr119 by CDK11B [SIGNOR; PMID 19245811]; CCND3 [SIGNOR; PMID 19245811]; CDK19 [PhosphoSite]
- Binding partners, no direction known: DKC1 [HPRD, SPIKE; PMID 16169070]; EEF1A1 [HPRD, SPIKE; PMID 16169070]; EIF3A [HINT, IntAct, SPIKE, Wang; PMID 17353931, 23623729, 24396066, 25171412, 32680882, 32883864, 33289941, 33961781, 35489072, 37802027, 38287194, 38641729, 17145710]; EIF3B [HINT, IntAct, SPIKE, Wang; PMID 18599441, 18628297, 19245811, 24396066, 33961781, 35271311]; EIF3C [HINT, Wang; PMID 23623729, 24396066, 32680882, 32883864, 33289941, 33961781, 35489072, 37802027, 38287194, 38641729]; EIF3D [HINT, InnateDB, Wang; PMID 23623729, 33961781, 18628297]; EIF3E [HINT, Wang; PMID 23623729, 32680882, 32883864, 33289941, 33961781, 35489072, 37802027, 38641729]; EIF3G [HINT, Wang; PMID 33961781, 35271311]; EIF3H [DIP, HINT, IntAct, Wang; PMID 18599441, 23623729, 19615732, 25171412, 32680882, 32883864, 33289941, 33961781, 35489072, 37802027, 38287194, 38641729]; EIF3K [HINT, Wang; PMID 23623729, 25171412, 32680882, 32883864, 33289941, 33961781, 35489072, 37802027, 38287194, 38641729]; EIF3L [HINT, Wang; PMID 23623729, 32680882, 32883864, 33289941, 33961781, 35489072, 37802027, 38287194, 38641729]; EIF3M [DIP, HINT, HPRD, HuRI, IntAct, Lit-BM-17, SPIKE, Wang; PMID 18599441, 23623729, 32680882, 32883864, 33289941, 33961781, 35489072, 37802027, 38287194, 38641729, 16169070, 25416956, 32296183, 17403899, 19615732, 26186194, 17145710]; FBXO32 [BioGRID, DOMINO, HINT, IntAct, Lit-BM-17, SPIKE; PMID 19073596, 18354498]; GLE1 [HINT, Lit-BM-17, SPIKE; PMID 18724935, 24243016]; HAX1 [HPRD, SPIKE; PMID 16189514]; PTN [HPRD, SPIKE; PMID 16169070, 16713569]; SMAD9 [HPRD, SPIKE; PMID 15231748, 16189514]; TSC1 [InnateDB, SPIKE; PMID 17355907]; UBC [HINT, SPIKE; PMID 18354498, 19073596]

Intercellular roles and location: intracellular

Target: EIF3F
Identifier: O00303
Protein name: Eukaryotic translation initiation factor 3 subunit F